# recombination protein RecT
KEGG ortholog K07455
Symbol: recT

Functional classification
  KEGG Orthology (KO) > Brite Hierarchies > Protein families: genetic information processing > DNA repair and recombination proteins
  DNA repair and recombination proteins > Prokaryotic type > DSBR (double strand breaks repair) > NHEJ (non-homologous end-joining) > SHDIR (short-homology-dependent illegitimate recombination) > RecET pathway

Genes in model organisms
  Escherichia coli K-12 MG1655: recT
  Bacillus subtilis subsp. subtilis 168: yqaK

Cross-references
  COG: COG3723

References
  Hall SD et al. Identification and characterization of the Escherichia coli RecT protein, a protein encoded by the recE region that promotes renaturation of homologous single-stranded DNA. J Bacteriol 175:277-87 (1993) PMID:8416902
